Pathway: AMP biosynthesis via salvage pathway
Organism: Agathobacter rectalis (strain ATCC 33656 / DSM 3377 / JCM 17463 / KCTC 5835 / VPI 0990) (Eubacterium rectale)

Class: Purine metabolism

Sub-pathway: AMP from ADP
Step 1 of 1: Adenylate kinase, gene adk (EUBREC_0438), UniProt C4ZBT9, EC 2.7.4.3
  AMP + ATP = 2 ADP [RHEA:12973]
  Location: Cytoplasm
  Function: Catalyzes the reversible transfer of the terminal phosphate group between ATP and AMP. Plays an important role in cellular energy homeostasis and in adenine nucleotide metabolism.
  Evidence for the pathway: by sequence model

Sub-pathway: AMP from adenine
Step 1 of 1: Adenine phosphoribosyltransferase, gene apt (EUBREC_2433), UniProt C4ZF43, EC 2.4.2.7
  AMP + diphosphate = 5-phospho-alpha-D-ribose 1-diphosphate + adenine [RHEA:16609]
  Location: Cytoplasm
  Function: Catalyzes a salvage reaction resulting in the formation of AMP, that is energically less costly than de novo synthesis.
  Evidence for the pathway: by sequence model
